Data on one enzyme class from the literature (BRENDA)
Reaction: formononetin + [reduced NADPH-hemoprotein reductase] + O2 = Calycosin + [oxidized NADPH-hemoprotein reductase] + H2O

Natural substrates and products:
- formononetin + [reduced NADPH-hemoprotein reductase] + O2 -> calycosin + [oxidized NADPH-hemoprotein reductase] + H2O; Astragalus mongholicus [Pan 2008]
- formononetin + [reduced NADPH-hemoprotein reductase] + O2 -> calycosin + [oxidized NADPH-hemoprotein reductase] + H2O (calycosin concentration in different tissues, biosynthetic pathway leading to calycosin-7-O-beta-D-glucoside, overview); Astragalus mongholicus [Pan 2007]
- formononetin + [reduced NADPH-hemoprotein reductase] + O2 => 3'-hydroxyformononetin + [oxidized NADPH-hemoprotein reductase] + H2O (involved in the biosynthesis of the pterocarpin phytoalexin maackiain, cytochrome P450-dependent monooxygenase); Cicer arietinum [Hinderer 1987, Clemens 1993]

Substrates and products:
- monohydroxylation of 4'-methoxyisoflavones; Cicer arietinum [Hinderer 1987]
- no substrates are genistein and daidzein; Cicer arietinum [Hinderer 1987]
- 2'-hydroxyformononetin + [reduced NADPH-hemoprotein reductase] + O2 -> 2',3'-dihydroxyformononetin + [oxidized NADPH-hemoprotein reductase] + H2O (39% of activity with biochanin A); Medicago truncatula [Liu 2003]
- biochanin A + [reduced NADPH-hemoprotein reductase] + O2 -> ?; Medicago truncatula [Liu 2003]
- biochanin A + [reduced NADPH-hemoprotein reductase] + O2 => pratensein + [oxidized NADPH-hemoprotein reductase] + H2O; Cicer arietinum [Hinderer 1987, Daniel 1990, Clemens 1993]
- formononetin + [reduced NADPH-hemoprotein reductase] + O2 -> calycosin + [oxidized NADPH-hemoprotein reductase] + H2O; Astragalus mongholicus [Pan 2007]
- formononetin + [reduced NADPH-hemoprotein reductase] + O2 -> calycosin + [oxidized NADPH-hemoprotein reductase] + H2O (50% of activity with biochanin A); Medicago truncatula [Liu 2003]
- formononetin + [reduced NADPH-hemoprotein reductase] + O2 => 3'-hydroxyformononetin + [oxidized NADPH-hemoprotein reductase] + H2O; Cicer arietinum [Hinderer 1987, Daniel 1990, Clemens 1993]
- genistein + NADPH + O2 -> ? (19% of activity with biochanin A); Medicago truncatula [Liu 2003]

Cofactors:
- no cofactors are FAD and FMN; Cicer arietinum [Hinderer 1987]

Activators (+):
- cells susceptible to Ascochyta rabiei can be elicitor-induced to 500% activity; Cicer arietinum [Hinderer 1987]
- NADH (synergistic effect with NADPH, 150% of NADPH activity); Cicer arietinum [Hinderer 1987]

Inhibitors (-):
- no inhibition by 5 mM KCN and 1 mM EDTA; Cicer arietinum [Hinderer 1987]
- BAS110; Cicer arietinum [Clemens 1993]
- CO (ratio CO:O2 of 9:1 leads to 88-96% inhibition); Cicer arietinum [Clemens 1993]
- cytochrome c (0.01 mM reduces activity to 4%, 0.1 mM reduces activity to 1%); Cicer arietinum [Hinderer 1987]
- juglone (0.001 mM juglone reduces activity to 50%); Cicer arietinum [Clemens 1993]
- ketoconazol; Cicer arietinum [Clemens 1993]
- tetcyclasis; Cicer arietinum [Clemens 1993]
- Triadimefone; Cicer arietinum [Clemens 1993]

KM:
- 0.05 mM for formononetin (pH 8.0, 2 mM NADPH); Medicago truncatula [Liu 2003]
- 0.11 mM for Biochanin A (pH 8.0, 2 mM NADPH); Medicago truncatula [Liu 2003]
- 11 mM for formononetin; Cicer arietinum [Clemens 1993]
- 12.5 mM for Biochanin A; Cicer arietinum [Clemens 1993]

kcat:
- 0.028 s-1 for formononetin (pH 8.0, 2 mM NADPH); Medicago truncatula [Liu 2003]
- 0.1 s-1 for Biochanin A (pH 8.0, 2 mM NADPH); Medicago truncatula [Liu 2003]

Specific activity:
- calycosin concentration in different tissues, overview; Astragalus mongholicus [Pan 2007]

Function:
- physiological function (calycosin-7-O-beta-D-glucoside pathway, calycosin and calycosin-7-O-beta-D-glucoside accumulate in whole plants, mainly leaves, in response to low temperature); Astragalus mongholicus [Pan 2008]

Expression:
- up-regulated (gradual increase (1.8fold) of enzyme expression after low-temperature treatment (4 h 2°C) of plants adapted to 16°C, dramatic increase of expression in warm-treatment plants (16°C to 25°C or from 2°C to 25°C), maximum at h 4 during treatment, higher levels than at low-temperature induction, cold-induced mRNA accumulation is light dependent); Astragalus mongholicus [Pan 2008]

Localisation:
- endoplasmic reticulum membrane; Medicago truncatula [Liu 2003]
- microsome; Cicer arietinum [Hinderer 1987]

Source tissue:
- calycosin concentration in different tissues, quantitative enzyme expression analysis, overview; Astragalus mongholicus [Pan 2007]
- cell suspension culture; Cicer arietinum [Hinderer 1987]
- leaf; Astragalus mongholicus [Pan 2007, Pan 2008]
- leaf (low mRNA levels); Medicago truncatula [Liu 2003]
- root; Astragalus mongholicus [Pan 2007]
- root (MRNA is found after arbuscular mycorrhizal colonization); Medicago truncatula [Liu 2003]
- seedling; Astragalus mongholicus [Pan 2007]
- stem; Astragalus mongholicus [Pan 2007]

pH optimum:
- 7.5 (assay conditions); Cicer arietinum [Hinderer 1987, Daniel 1990]
- 8; Cicer arietinum [Clemens 1993]

pH range:
- 8; Medicago truncatula [Liu 2003]

Temperature optimum:
- 25 °C (assay conditions); Cicer arietinum [Daniel 1990]
- 30 °C; Cicer arietinum [Clemens 1993]

Storage:
- -20°C, 100 mM potassium phosphate, pH 7.5 containing 400 mM sucrose and 3.5 mM 2-mercaptoethanol, 24 h; Cicer arietinum [Hinderer 1987]

Cloning:
- DNA and amino acid sequence determination and analysis, quantitative tissue-dependent expression analysis, overview; Astragalus mongholicus [Pan 2007]
- PCR-amplification; Astragalus mongholicus [Pan 2008]

Application:
- medicine (Astragalus membranaceus var. mongholicus is a medicinal plant in traditional Chinese medicine, the enzyme products calycosin and calycosin-7-O-beta-D-glucoside are two major isoflavones related to the bioactivity of the herb); Astragalus mongholicus [Pan 2008]

Enzyme: EC 1.14.14.88: isoflavone 3'-hydroxylase.
Class: Oxidoreductases > Acting on paired donors, with incorporation or reduction of molecular oxygen > With reduced flavin or flavoprotein as one donor, and incorporation of one atom of oxygen into the other donor
Synonyms: isoflavone 3'-monooxygenase, MtCYP81E9, Mtl3'H, I3'H, isoflavone 3'-hydroxylase
KEGG pathways: Biosynthesis of secondary metabolites; Isoflavonoid biosynthesis
MetaCyc pathways: (-)-maackiain biosynthesis; isoflavonoid biosynthesis II; rot-2'-enonate biosynthesis
Protein:
- Cicer arietinum, Medicago truncatula [Hinderer 1987, Liu 2003]
- strain ILC3279 resistant to Ascochyta rabiei and strain ILC susceptible to Ascochyta rabiei, elicitor-induced; Cicer arietinum [Daniel 1990, Clemens 1993]
- Q2ENF7 (var. mongholicus); Astragalus mongholicus [Pan 2007, Pan 2008]
Names used:
- I3'H; Astragalus mongholicus [Pan 2007, Pan 2008]
- isoflavone 3'-hydroxylase; Astragalus mongholicus [Pan 2008]
- MtCYP81E9; Medicago truncatula [Liu 2003]
- Mtl3'H; Medicago truncatula [Liu 2003]

References:
[Hinderer 1987] Hinderer, W.; Flentje, U.; Barz, W. Microsomal isoflavone 2'- and 3'-hydroxylases from chickpea (Cicer arietinum L.) cell suspensions induced for pterocarpan phytoalexin formation (1987), FEBS Lett., 214, 101-106.
[Daniel 1990] Daniel, S.; Tiemann, K.; Wittkampf, U.; Bless, W.; Hinderer, W.; Barz, W. Elicitor-induced metabolic changes in cell cultures of chickpea (Cicer arietinum L.) cultivars resistant and susceptible to Ascochyta rabiei (1990), Planta, 182, 270-278.
[Clemens 1993] Clemens, S.; Hinderer, W; Wittkampf, U; Barz, W. Characterization of cytochrome P450-dependent isoflavone hydroxylases from chickpea (1993), Phytochemistry, 32, 653-657.
[Liu 2003] Liu, C.J.; Huhman, D.; Sumner, L.W.; Dixon, R.A. Regiospecific hydroxylation of isoflavones by cytochrome p450 81E enzymes from Medicago truncatula (2003), Plant J., 36, 471-484.
[Pan 2007] Pan, H.; Fang, C.; Zhou, T.; Wang, Q.; Chen, J. Accumulation of calycosin and its 7-O-beta-D-glucoside and related gene expression in seedlings of Astragalus membranaceus Bge. var. mongholicus (Bge.) Hsiao induced by low temperature stress (2007), Plant Cell Rep., 26, 1111-1120.
[Pan 2008] Pan, H.; Wang, Y.; Zhang, Y.; Zhou, T.; Fang, C.; Nan, P.; Wang, X.; Li, X.; Wei, Y.; Chen, J. Phenylalanine ammonia lyase functions as a switch directly controlling the accumulation of calycosin and calycosin-7-O-beta-D-glucoside in Astragalus membranaceus var. mongholicus plants (2008), J. Exp. Bot., 59, 3027-3037.